One subsystem of OptFlux repository model iSR432, a genome-scale metabolic model of an organism that the file does not name: 24 reactions.

1. deoxyguanylatekinase(dGMP:ATP), EC 2.7.4.8
   ATP C10H12N5O13P3 + DGMP C10H12N5O7P ⇌ ADP C10H12N5O10P2 + DGDP C10H12N5O10P2  (cytosol)

2. nucleoside-diphosphatekinase(ATP:dGDP), EC 2.7.4.6
   ATP C10H12N5O13P3 + DGDP C10H12N5O10P2 ⇌ ADP C10H12N5O10P2 + DGTP C10H12N5O13P3  (cytosol)

3. nucleoside-diphosphatekinase(ATP:GDP), EC 2.7.4.6
   ATP C10H12N5O13P3 + GDP C10H12N5O11P2 ⇌ ADP C10H12N5O10P2 + GTP C10H12N5O14P3  (cytosol)

4. ribonucleoside-diphosphatereductase(ADP), EC 1.17.4.1
   ADP C10H12N5O10P2 + Reduced thioredoxin → DADP C10H12N5O9P2 + H2O + Oxidized thioredoxin  (cytosol)

5. nucleoside-diphosphatekinase(ATP:dADP), EC 2.7.4.6
   ATP C10H12N5O13P3 + DADP C10H12N5O9P2 ⇌ ADP C10H12N5O10P2 + DATP C10H12N5O12P3  (cytosol)

6. adenylatekinase(dform), EC 2.7.4.3
   DAMP C10H12N5O6P + DATP C10H12N5O12P3 ⇌ 2 DADP C10H12N5O9P2  (cytosol)

7. hypoxanthinephosphoribosyltransferase(Hypoxanthine), EC 2.4.2.8
   Hypoxanthine + 5-Phospho-alpha-D-ribose 1-diphosphate → IMP C10H11N4O8P + Diphosphate  (cytosol)

8. IMPdehydrogenase, EC 1.1.1.205
   H2O + IMP C10H11N4O8P + NAD+ → H+ + NADH + Xanthosine 5'-phosphate  (cytosol)

9. GMPsynthase, EC 6.3.4.1
   ATP C10H12N5O13P3 + Ammonium + Xanthosine 5'-phosphate → AMP C10H12N5O7P + GMP C10H12N5O8P + 2 H+ + Diphosphate  (cytosol)

10. guanylatekinase(GMP:ATP), EC 2.7.4.8
   ATP C10H12N5O13P3 + GMP C10H12N5O8P ⇌ ADP C10H12N5O10P2 + GDP C10H12N5O11P2  (cytosol)

11. IMPcyclohydrolase, EC 3.5.4.10
   H2O + IMP C10H11N4O8P ⇌ 5-Formamido-1-(5-phospho-D-ribosyl)imidazole-4-carboxamide  (cytosol)

12. phosphoribosylaminoimidazolecarboxamideformyltransferase, EC 2.1.2.3
   10-Formyltetrahydrofolate + 5-Amino-1-(5-Phospho-D-ribosyl)imidazole-4-carboxamide ⇌ 5-Formamido-1-(5-phospho-D-ribosyl)imidazole-4-carboxamide + 5,6,7,8-Tetrahydrofolate  (cytosol)

13. adenylosuccinatesynthase, EC 6.3.4.4
   asp-L + GTP C10H12N5O14P3 + IMP C10H11N4O8P → N6-(1,2-Dicarboxyethyl)-AMP + GDP C10H12N5O11P2 + 2 H+ + Phosphate  (cytosol)

14. adenylsuccinatelyase, EC 4.3.2.2
   N6-(1,2-Dicarboxyethyl)-AMP ⇌ AMP C10H12N5O7P + Fumarate  (cytosol)

15. adenylosuccinatelyase, EC 4.3.2.2
   (S)-2-[5-Amino-1-(5-phospho-D-ribosyl)imidazole-4-carboxamido]succinate ⇌ 5-Amino-1-(5-Phospho-D-ribosyl)imidazole-4-carboxamide + Fumarate  (cytosol)

16. adenylatekinase, EC 2.7.4.3
   AMP C10H12N5O7P + ATP C10H12N5O13P3 ⇌ 2 ADP C10H12N5O10P2  (cytosol)

17. ribonucleoside-diphosphatereductase(GDP), EC 1.17.4.1
   GDP C10H12N5O11P2 + Reduced thioredoxin → DGDP C10H12N5O10P2 + H2O + Oxidized thioredoxin  (cytosol)

18. glutaminephosphoribosyldiphosphateamidotransferase, EC 2.4.2.14
   gln-L + H2O + 5-Phospho-alpha-D-ribose 1-diphosphate → glu-L + Diphosphate + 5-Phospho-beta-D-ribosylamine  (cytosol)

19. phosphoribosylglycinamidesynthase, EC 6.3.4.13
   ATP C10H12N5O13P3 + Glycine + 5-Phospho-beta-D-ribosylamine ⇌ ADP C10H12N5O10P2 + N1-(5-Phospho-D-ribosyl)glycinamide + H+ + Phosphate  (cytosol)

20. phosphoribosylglycinamideformyltransferase,irreversible, EC 2.1.2.2
   10-Formyltetrahydrofolate + N1-(5-Phospho-D-ribosyl)glycinamide → N2-Formyl-N1-(5-phospho-D-ribosyl)glycinamide + H+ + 5,6,7,8-Tetrahydrofolate  (cytosol)

21. phosphoribosylformylglycinamidinesynthase, EC 6.3.5.3
   ATP C10H12N5O13P3 + N2-Formyl-N1-(5-phospho-D-ribosyl)glycinamide + gln-L + H2O → ADP C10H12N5O10P2 + 2-(Formamido)-N1-(5-phospho-D-ribosyl)acetamidine + glu-L + H+ + Phosphate  (cytosol)

22. phosphoribosylaminoimidazolesynthase, EC 6.3.3.1
   ATP C10H12N5O13P3 + 2-(Formamido)-N1-(5-phospho-D-ribosyl)acetamidine → ADP C10H12N5O10P2 + 5-amino-1-(5-phospho-D-ribosyl)imidazole + 2 H+ + Phosphate  (cytosol)

23. phosphoribosylaminoimidazolecarboxylase, EC 4.1.1.21
   5-amino-1-(5-phospho-D-ribosyl)imidazole + CO2 ⇌ 5-amino-1-(5-phospho-D-ribosyl)imidazole-4-carboxylate + H+  (cytosol)

24. phosphoribosylaminoimidazolesuccinocarboxamidesynthase, EC 6.3.2.6
   5-amino-1-(5-phospho-D-ribosyl)imidazole-4-carboxylate + asp-L + ATP C10H12N5O13P3 ⇌ (S)-2-[5-Amino-1-(5-phospho-D-ribosyl)imidazole-4-carboxamido]succinate + ADP C10H12N5O10P2 + H+ + Phosphate  (cytosol)

Subsystem: purine metabolism